Pathway figure: Therapeutic Mechanisms of Treatment in Cervical and Vaginal Cancer
Paper: Therapeutic Mechanisms of Treatment in Cervical and Vaginal Cancer. Charles A Kunos. Oncol Hematol Rev. ;8(1):55-60. PMC3429879, Figure 1
Text mining of the figure suggests these Homo sapiens genes: AN, DCK, TK1, TK2, PNP

Caption: In step 1, human papillomavirus (HPV)-E6 protein promotes p53 degradation. In doing so, p53 may not be able to bind M2b as it normally does in a protein–protein interaction, freeing M2b (a small subunit β) to associate with M1 (the large subunit α) and form catalytically active ribonucleotide reductase (RNR) (perhaps most often in its α6β2 higher order form). In step 2, HPV-E7 protein aids in retinoblastoma (Rb) protein degradation, activating transcription factors that may elevate RNR subunits. Together, ribonucleotide diphosphate (rNDP) substrates are reduced to 2′-deoxyribonucleoside diphosphate (dNDP) in step 3. Once phosphorylated to a deoxynucleoside triphosphate (dNTP), DNA may be repaired. Enzymes in a complementary salvage pathway can also lead to dNDP production in a fourth pathway. cdN = cytosolic deoxynucleotidase; dCK = deoxycytidine kinase; dGK = deoxyguanine kinase; dN = deoxynucleoside; DNC = deoxynucleotide carrier; dNMP = deoxynucleoside monophosphate; ENT = equilibrative nucleoside transporter; mdN = mitochondrial deoxynucleotidase; mtDNA = mitochondrial DNA; NDP = nucleoside diphosphate; PNP = purine nucleoside phosphorylase; TK = thymidine kinase; TP = thymidine phosphorylase.
